EC 1.13.12.24: calcium-regulated photoprotein (BRENDA) (part 1 of 2)
Reaction: [aequorin] + 3 Ca2+ = [aequorin] 1,2-dioxetan-3-one
Class: Oxidoreductases > Acting on single donors with incorporation of molecular oxygen (oxygenases) > With incorporation of one atom of oxygen (internal monooxygenases or internal mixed-function oxidases)
Synonyms: aequorin, alcium-activated photoprotein, berovin, BFP-aq, blue fluorescent protein, Ca2+-regulated photoprotein, clytin, halistaurin, mitrocomin, mnemiopsin, obelin, phialidin

Protein in Aequorea victoria: P02592 [Nakajima-Shimada 1991, Inouye 2007, Watkins 1993, Morise 1974, Hori 1975, Doi 2009, Ohmiya 1993, Inouye 2004, Stepanyuk 2005, Inouye 2006, Ohashi 2005, Inouye 2016, Head 2000, Inouye 1985, Kurose 1989, Inouye 2017, Glynou 2003, Deng 2005, Zeinoddini 2018, Inouye 2021]; studied in [Kendall 1992, Bakayan 2011, Shimomura 1978]; Q6J4T7 [Tsuzuki 2005]; P07164 (isoform aequorin-1) [Eremeeva 2017]; P07164 [Nemati 2021, Malikova 2022]
Natural substrates and products in Aequorea victoria: [apoaequorin] + coelenterazine + O2 + 3 Ca2+ -> [excited state blue fluorescent protein] + CO2 [Malikova 2022]
Substrates and products in Aequorea victoria: poor substrates: n-coelenterazine, bis-coelenterazine, methoxy-coelenterazine, e-coelenterazine [Inouye 2007]; [apoaequorin] + coelenterazine + O2 + 3 Ca2+ -> [excited state blue fluorescent protein] + CO2 [Inouye 2007]; [apoaequorin] + cp-coelenterazine + O2 + 3 Ca2+ -> [excited state blue fluorescent protein] + CO2 [Inouye 2007]; [apoaequorin] + f-coelenterazine + O2 + 3 Ca2+ -> [excited state blue fluorescent protein] + CO2 [Inouye 2007]; [apoaequorin] + h-coelenterazine + O2 + 3 Ca2+ -> [excited state blue fluorescent protein] + CO2 [Inouye 2007]; [apoaequorin] + hcp-coelenterazine + O2 + 3 Ca2+ -> [excited state blue fluorescent protein] + CO2 [Inouye 2007]; the luminescence peak of aequorin is found at 472 nm. In presence of high concentrations of green fluorescent protein, the peak shifts to 509 nm [Morise 1974]; aequorin exhibits an absorption near 454 nm. The native chromophore is Renilla luciferin or a nearly identical derivative. The binding of calcium ion to the photoprotein brings about a conformational change in the protein which results in the chromophore reacting with a protein side chain hydroperoxide to yield a protein bound luciferin hydroperoxide intermediate. This intermediate then decomposes to CO2 and an electronic excited state of the corresponding protein-oxyluciferin monoanion complex which leads to light emission [Hori 1975]; [aequorin] 1,2-dioxetan-3-one -> [aequorin] coelenteramide + CO2 + hnu (reaction in presence of Ca2+) [Doi 2009]; [apoaequorin] + coelenterazine + O2 -> [aequorin] 1,2-dioxetan-3-one [Doi 2009]; [apoaequorin] + coelenterazine + O2 -> [apoaequorin] + coelenteramide + CO2 + hnu [Ohmiya 1993]; h-coelenterazine + O2 -> h-coelenteramide + CO2 + hnu [Inouye 2006]; no substrates: bisdeoxycoelenterazine, C6-methoxycoelenterazine, e-coelenterazine [Inouye 2006]; coelenterazine + O2 -> coelenteramide + CO2 + hnu [Kurose 1989]; [apoaequorin] + coelenterazine + O2 + 3 Ca2+ flash type light emission; products: [excited state blue fluorescent protein] + CO2 [Zeinoddini 2018]; [apoaequorin] + coelenterazine + O2 + 3 Ca2+ -> [excited state blue fluorescent protein] + CO2 (the specific bioluminescence activities of five recombinant hydromedusan Ca2+-regulated photoproteins - aequorin, mitrocomin, clytin and obelins from Obelia longissima and Obelia geniculata is compared. Along with bioluminescence spectra, kinetics of light emission reactions and sensitivities to calcium, these photoproteins also differ in specific activities and consequently in quantum yields of biox02luminescent reactions. The highest specific activities are found for obelins and mitrocomin, whereas those of aequorin and clytin are lower) [Malikova 2022]
Metals and ions in Aequorea victoria: Ca2+ (Kd value 0.013 mM for wild-type, 0.26 mM for mutant D119A) [Kendall 1992]; Ca2+ (the binding of calcium ion to the photoprotein brings about a conformational change in the protein which results in the chromophore reacting with a protein side chain hydroperoxide to yield a protein bound luciferin hydroperoxide intermediate. This intermediate then decomposes to CO2 and an electronic excited state of the corresponding protein-oxyluciferin monoanion complex which leads to light emission) [Hori 1975]; Ca2+ (absolutely required) [Ohmiya 1993]; Mg2+ (binding of Mg2+ to aequorin prevents the molecule from aggregating and stabilizes it in the monomeric form. Mg2+ binding induces conformational in the EF-hand loops. There are two Mg2+-binding sites, EF-hands I and III. EF-hand III binds to Mg2+ with higher affinity than EF-hand I, and only EF-hand III seems to be occupied by Mg2+ under physiological conditions) [Ohashi 2005]; Ca2+ (when calcium binds at either or both EF hands I and IV the helices of these hands will change their relative orientations) [Head 2000]; Ca2+ (sequence displays three F-F hand structures that are characteristic for Ca2+-binding sites) [Inouye 1985]; Ca2+ (calcium-regulated photoprotein) [Nemati 2021, Inouye 2021]; Ca2+ calcium-regulated photoprotein [Zeinoddini 2018]; Ca2+ (Ca2+-regulated photoprotein) [Malikova 2022]
Activators (+) in Aequorea victoria: imidazole (luminescence activity of BFP-aq 1s stimulated 1.5- to 2fold by imidazole at concentrations of 30-300 mM. Imidazole has no effect on the binding affinity of coelenterazine and may act as a catalytic base) [Inouye 2007]; 1H-pyrazole, 2-methylimidazole, 4-methylimidazole, histamine, L-histidine, urocanic acid, and 5-amino-4-imidazole carboxamide do not act as stimulators at concentrations of 30 and 150 mM [Inouye 2007]; dithiothreitol (in the presence of DTT, continuous luminescence is observed over 1 h. In the absence of DTT, the luminescence activity slowly decreases with a half period of 8.3 min) [Inouye 2004]; 2-mercaptoethanol (reuired. About 1% residual activity in absence of 2-mercaptoethanol) [Kurose 1989]
Inhibitors (-) in Aequorea victoria: NaCl (half-maximal inhibition was at 600 mM) [Inouye 2007]; EDTA (treatment with excess EDTA leads to a shift in the blue fluorescence to a greenish fluorescence due to a non-covalent complex of apoaequorin with coelenteramide (oxyluciferin) in a molar ratio of 1:1. By incubation with coelenterazine in the absence of reducing reagents, the greenish fluorescent protein is converted to aequorin at 25°C) [Inouye 2004]
Function in Aequorea victoria: physiological function (protein-protein energy transfer between green fluoresecent protein and aequorin, possibly involving a Forster-type mechanism in vivo as well as in vitro) [Morise 1974]; physiological function (when calcium binds at either or both EF hands I and IV the helices of these hands will change their relative orientations. Displacement of the helices flanking the C-terminal loop would disrupt the hydrogen-bonding network of the loop, resulting in a relocation of the side chain of Tyr 184. This would disrupt the hydrogen bonds to His 169 and the peroxide. The peroxide would be free to attack the adjacent carbonylic C3 to initiate the light-emitting reaction. The C-terminal tail could become partly or completely uncoupled from the helices, opening up the ligand-binding site to permit the egress of one or both reaction products) [Head 2000]
Source tissue in Aequorea victoria: commercial preparation [Doi 2009]
Variants in Aequorea victoria: A123D (mutant shows Ca2+-dependent chemiluminescence) [Kendall 1992]; D119A (mutant is an active photoprotein, Ca2+ affinity is reduced by a factor of 20 compared to the wild type) [Kendall 1992]; K30E (mutant shows Ca2+-dependent chemiluminescence) [Kendall 1992]; the C-terminal proline residue of aequorin is essential for the long-term stability of the bound coelenterazine. Aequorin lacking the proline residue has only 1% of the specific activity of the wild-type after 2 h, and is virtually inactive after 18 h. Replacement of the C-terminal proline residue with histidine or glutamic acid decreases the specific activity to 10 and 190% of that of the wild-type respectively, these variants show half-lives of 2.4 h and 2.3 h, respectively [Watkins 1993]; H169A (1.1% of wild-type activity) [Ohmiya 1993]; H169F (modification leads to complete loss of activity) [Ohmiya 1993]; H169W (modification leads to complete loss of activity) [Ohmiya 1993]; H16A (26% of wild-type activity) [Ohmiya 1993]; H16F (0.1% of wild-type activity) [Ohmiya 1993]; H18A (20% of wild-type activity) [Ohmiya 1993]; H27A (70% of wild-type activity) [Ohmiya 1993]; H27P (67% of wild-type activity) [Ohmiya 1993]; H58F (1.4% of wild-type activity) [Ohmiya 1993]; H58Y (15% of wild-type activity) [Ohmiya 1993]; Y82F (mutation leads to removal of a H-bond from Tyr82 to the bound coelenteramide, and shifts its bioluminescence from 469 nm for wild-type to 501 nm. Mutant is stable with good activity and expressible in mammalian cells) [Stepanyuk 2005]; replacement of the loop sequence of EF-hand I with other known loop sequences of Ca2+-binding proteins. Mutants replaced with the EF-hand I and EF-hand III from photoproteins show sufficient luminescence activity, but mutants replaced by EF-hands from Renilla luciferin-binding protein and calmodulin do not. The Ca2+-binding affinity to aequorin is reduced by a positive charge at the second position of the canonical EF-hand motif sequence [Inouye 2016]; F149 (residue participates in stabilization of the coelenterazine peroxide and the triggering of photon emission by linking the third EF-hand to Trp-129 and His-169 coelenterazine binding residues) [Tsuzuki 2005]; H27N (18fold increase of wild-type activity) [Tsuzuki 2005]; H27N/Q168R (13fold increase of wild-type activity) [Tsuzuki 2005]; K17R (13fold increase of wild-type activity) [Tsuzuki 2005]; K17R/H27N/Q168R (11fold increase of wild-type activity) [Tsuzuki 2005]; K17R/L170I (8fold increase of wild-type activity) [Tsuzuki 2005]
Variants in Aequorea victoria: K17R/N26D (14fold increase of wild-type activity) [Tsuzuki 2005]; K17R/N26D/Q168R (14fold increase of wild-type activity) [Tsuzuki 2005]; K17R/Q168R (25fold increase of wild-type activity) [Tsuzuki 2005]; L170I (16fold increase of wild-type activity, an increase of the photoprotein lifetime at 37°C and increased thermostability) [Tsuzuki 2005]; mutations with increased luminescence intensity neighbor the His-16 or His-169 coelenterazine binding residues or are located in the first EF-hand [Tsuzuki 2005]; N26D (13fold increase of wild-type activity) [Tsuzuki 2005]; N26D/Q168R (8fold increase of wild-type activity) [Tsuzuki 2005]; Q168 (residue participates in stabilization of the coelenterazine peroxide and the triggering of photon emission by linking the third EF-hand to Trp-129 and His-169 coelenterazine binding residues) [Tsuzuki 2005]; Q168R (11fold increase of wild-type activity, increase of the photoprotein lifetime at 37°C and increased thermostablility) [Tsuzuki 2005]; Q168R/L170I (mutant displays increased thermostablility) [Tsuzuki 2005]; V25A (10fold increase of wild-type activity) [Tsuzuki 2005]; V25I/L170I (24fold increase of wild-type activity) [Tsuzuki 2005]; V25I/Q168R (20fold increase of wild-type activity) [Tsuzuki 2005]; mutation of all 3 Cys resiudes to Ser. Cys-free aequorin displays a two-fold lower specific bioluminescence activity but preserves similar activation properties and light emission kinetics compared to the wild-type aequorin. Mutant aequorin shows increased conformational flexibility [Eremeeva 2017]; C145S (61% of wild-type activity) [Kurose 1989]; C145S/C152S (1% of wild-type activity) [Kurose 1989]; C145S/C152S/C180S (21% of wild-type activity. Contrary to wild-type, 49% residual activity in absence of 2-mercaptoethanol. The regeneration of the triple mutant aequorin is sharply inhibited by 2-mercaptoethanol) [Kurose 1989]; C145S/C180S (68% of wild-type activity. Contrary to wild-type, 28% residual activity in absence of 2-mercaptoethanol) [Kurose 1989]; C152S (46% of wild-type activity) [Kurose 1989]; C152S/C180S (17% of wild-type activity. Contrary to wild-type, 14% residual activity in absence of 2-mercaptoethanol) [Kurose 1989]; C180S (13% of wild-type activity) [Kurose 1989]; D153G shift of maximum luminescence to shorter wavelengths. t1/2 is decreased with respect to the half-life time of the native protein (0.7 s). Mutation results in a significant decrease in stability at 65°C [Zeinoddini 2018]
Variants in Aequorea victoria: W86F shift of maximum luminescence to shorter wavelengths. The single mutant reaches the highest stability against thermal shock [Zeinoddini 2018]; W86F/D153G decreased t1/2-value. Maximum emission spectrum at 401 nm. Mutation results in a significant decrease in stability at 65°C [Zeinoddini 2018]; Y82F mutation shifts the peak towards longer wavelengths. Increased half time of initial light by 3.6 s. Mutation results in a significant decrease in stability at 65°C [Zeinoddini 2018]; Y82F/D153G decreased t1/2-value. Maximum emission spectrum at 478 nm [Zeinoddini 2018]; Y82F/W86F maximum emission spectrum at 400 nm. Y82F mutation results in shift of emission to longer wavelength, while the W86F mutation shifts the emission to shorter wavelengths. Compared to wild type aequorin, the Y82F/W86F variant displays a 2fold increase of light half-life. Mutation results in a significant decrease in stability at 65°C [Zeinoddini 2018]
Subunits in Aequorea victoria: x * 21000, SDS-PAGE [Kendall 1992]; x * 30000, calculated from total weight of residues [Shimomura 1978]; x * 21400, calculated [Inouye 1985]; x * 26000, SDS-PAGE [Zeinoddini 2018]
Molecular weight in Aequorea victoria: 23000 Da (gel filtration) [Shimomura 1978]; 21400 Da (calaculated from amino acid sequence) [Inouye 1985]; 26000 SDS-PAGE [Zeinoddini 2018]
pH optimum in Aequorea victoria: 7.6 (assay at) [Ohmiya 1993, Kurose 1989]
Thermal stability in Aequorea victoria: 95 °C (3 min, complete loss of activity. Fluorescence recovers to over 93% after incubating for a further 20 min at 24°C) [Inouye 2004]; 44 °C (wild-type, 50% inactivation of aequorin bioluminescence by a 30-min heat shock) [Tsuzuki 2005]; 48 °C (mutant L170I, 50% inactivation of aequorin bioluminescence by a 30-min heat shock) [Tsuzuki 2005]; 53 °C (mutant Q168R, 50% inactivation of aequorin bioluminescence by a 30-min heat shock) [Tsuzuki 2005]; 57 °C (mutant Q168R/L170I, 50% inactivation of aequorin bioluminescence by a 30-min heat shock) [Tsuzuki 2005]; 44.6 °C (Cys-free mutant, melting temperature) [Eremeeva 2017]; 53.3 °C (wild-type, melting temperature) [Eremeeva 2017]; 50 °C (the inactivation rate constants (kinact) at 50°C is 0.001/min for apo-mnemiopsin) [Nemati 2021]; 80 °C (30 min, the enzyme retains 71.4% of its original activity) [Nemati 2021]
Stability in Aequorea victoria: aequorin is extremely sensitive to presence of Ca2+, the solutions usually faintly luminescing spontaneously, resulting in a gradual loss of capacity to luminesce. Spontaneous luminescence, with the accompanying decrease in activity, can be eliminated by saturating the aequorin plus EDTA solutions with (NH4)2SO4 and keeping at -20° [Shimomura 1978]
Crystal structure in Aequorea victoria: to 2.3 A resolution. Aequorin is a globular molecule containing a hydrophobic core cavity that accommodates the ligand coelenterazine-2-hydroperoxide [Head 2000]; to 1.7 A resolution. A calcium ion is observed in each of the three EF-hand loops that have the canonical calcium-binding sequence, and each is coordinated in the characteristic pentagonal bipyramidal configuration. The calcium-loaded apo-protein retains the same compact scaffold and overall fold as the unreacted photoprotein containing the bound substrate, 2-hydroperoxycoelenterazine [Deng 2005]; hanging drop vapor diffusion method at 20°C, crystal structures of the apoAequorin complexes with the chiral deaza-analogs (S)-daCTZ and (S)-HM-daCTZ are determined, suggesting that the hydroxy moiety at the C6-hydroxyphenyl group and the carbonyl moiety of the imidazopyrazinone ring in coelenterazine are essential to bind the apoAequorin molecule through hydrogen bonding [Inouye 2021]
Cloning in Aequorea victoria: expression in Saccharomyces cerevisiae and Escherichia coli [Nakajima-Shimada 1991]; expression in Escherichia coli [Inouye 2006, Ohashi 2005, Eremeeva 2017, Inouye 2017, Glynou 2003, Nemati 2021]; expression in Escherichia coli BL-21(DE3) [Zeinoddini 2018]; expression in Escherichia coli BL21 [Malikova 2022]; recombinant histidine-tagged apoAequorin is expressed into the periplasmic space of Escherichia coli cells using a piP-His-HE expression vector [Inouye 2021]
Purification in Aequorea victoria: upon treatment with urea and 2-mercaptoethanol, a blue fluorescent compound (AF-350), and a protein (apoaequorin-SH) are obtained [Shimomura 1978]
Application in Aequorea victoria: synthesis (expression in Saccharomyces cerevisiae. The cells accumulate sufficient amounts of recombinant apoaequorin. The protein is active and not toxic to the cells) [Nakajima-Shimada 1991]; analysis (mutant D119A is suitable for measuring Ca2+ inside the endoplasmic reticulum, the mitochondria, endosomes and the outside of live cells) [Kendall 1992]; analysis (in presence of O2 and coelenterazine, apoaequorin forms an aequorin 2-hydroperoxide. When pretreated with dithiothreitol, photoirradiation of the aequorin 2-hydroperoxide leads to formation of the dithiothreitol-modified cysteine residues located near the chromophore to sulfinic acid or sulfenic acid) [Doi 2009]; analysis (fusion of aequorin to orange and various red fluorescent proteins to identify the best acceptor in red emission bands. Tandem-dimer tomato-aequorin shows the highest BRET efficiency (largest energy transfer critical distance R0) and percentage of counts in the red band of all the fusions studied. Light output is sufficient to image ATP-induced Ca2+ oscillations in single HeLa cells expressing tandem-dimer tomato-aequorin. Ca2+ rises caused by depolarization of mouse neuronal cells in primary culture are also recorded, and changes in fine neuronal projections are spatially resolved. It is possible to visualize the Ca2+ activity of HeLa cells injected subcutaneously into mice, and Ca2+ signals after depositing recombinant tandem-dimer tomato-aequorin in muscle or the peritoneal cavity) [Bakayan 2011]; analysis (a fusion protein composed of the synthetic IgG-binding domain (ZZ domain) derived from Staphylococcus aureus protein A and apoaequorin (apoAQ) is expressed in Escherichia coli periplasm. Incubation with coelenterazine gives ZZ-aequorin which can be used as a reporter for detecting IgG. The measurable range of IgG coated on a 96-well plate is 1-1000 ng/ml) [Inouye 2017]; synthesis (overexpression of apoaequorin in Escherichia coli, solubilization of inclusion bodies with urea, purification and refolding of His6-apoaequorin in a single chromatographic step by immobilized metal-ion affinity chromatography using Ni2+-nitrilotriacetic acid agarose.The purity is greater than 80%, the yield is 0.71mg apoaequorin from a 50 ml bacterial culture. The luminescence of the purified aequorin is a linear function of its concentration extending over six orders of magnitude) [Glynou 2003]
Names used in Aequorea victoria: aequorin [Nakajima-Shimada 1991, Nemati 2021, Malikova 2022, Inouye 2021]; BFP-aq [Inouye 2007]; blue fluorescent protein [Inouye 2007]; Ca2+-binding photoprotein [Inouye 2021]

Protein in Mnemiopsis leidyi: PP1 (E0WVU4) [Nemati 2021, Molakarimi 2019]; E0X987 [Jafarian 2018, Vafa 2018]
Natural substrates and products in Mnemiopsis leidyi: [apoaequorin] + coelenterazine + O2 + 3 Ca2+ -> [excited state blue fluorescent protein] + CO2 [Molakarimi 2019]
Substrates and products in Mnemiopsis leidyi: [apoaequorin] + coelenterazine + O2 + 3 Ca2+ -> [excited state blue fluorescent protein] + CO2 (the reaction mechanism of the bioluminescent protein mnemiopsin1 is revealed by X-ray crystallography and QM/MM simulations. A water molecule in the coelenteramide binding cavity is identified that forms a hydrogen bond with the amide nitrogen atom of coelenteramide, which, in turn, is hydrogen-bonded via another water molecule to Tyr-131. This observation supports the hypothesis that the function of the coelenteramide-bound water molecule is to catalyze the 2-hydroperoxycoelenterazine decarboxylation reaction by protonation of a dioxetanone anion, thereby triggering the bioluminescence reaction) [Molakarimi 2019]
Metals and ions in Mnemiopsis leidyi: Ca2+ (calcium-regulated photoprotein) [Nemati 2021, Jafarian 2018, Vafa 2018]
Variants in Mnemiopsis leidyi: E50G (the luminescence activity of the variant is about 17times greater than that of wild-type photoprotein. The activity of E50G variant increases as a result of more flexibility that is brought about by Gly essential for adopting the correct conformation for functional activity. In comparison with wild-type protein, the variant shows higher optimum temperature and calcium sensitivity as well as slower rate of luminesx02cence decay) [Jafarian 2018]; E50G/D47N (mutation in loop I of mnemiopsin 2 leads to some conformational alterations in the secondary and tertiary structures which affect both the interaction of the photoprotein with the substrate and Ca2+ coordination) [Vafa 2018]; E50G/E53T (mutation in loop I of mnemiopsin 2 leads to some conformational alterations in the secondary and tertiary structures which affect both the interaction of the photoprotein with the substrate and Ca2+ coordination) [Vafa 2018]
Subunits in Mnemiopsis leidyi: x * 27000, SDS-PAGE [Jafarian 2018, Vafa 2018]
Molecular weight in Mnemiopsis leidyi: 27000 Da (SDS-PAGE) [Jafarian 2018, Vafa 2018]; 24500 Da (gel filtartion) [Molakarimi 2019]
pH optimum in Mnemiopsis leidyi: 8.5-9.5 (mutant enzyme E50G) [Jafarian 2018]; 9 (wild-type enzyme) [Jafarian 2018]
Thermal stability in Mnemiopsis leidyi: 50 °C (the inactivation rate constants (kinact) at 50°C is 0.001/min for apo-mnemiopsin) [Nemati 2021]; 80 °C (30 min, the enzyme retains 71.4% of its original activity) [Nemati 2021]
Crystal structure in Mnemiopsis leidyi: recombinantly expressed in Escherichia coli with Hexa-His-tag tail at N-terminal [Jafarian 2018]; sitting drop vapor diffusion method, crystal structure of Cd2+-loaded apo-mnemiopsin1 at 2.15 A resolution. The structure reveals that mnemiopsin1 has a two-domain fold with four alpha-helices in each domain [Molakarimi 2019]
Cloning in Mnemiopsis leidyi: expression in Escherichia coli [Nemati 2021]; expression in Escherichia coli BL21(DE3)Star cells [Molakarimi 2019]; expression in Escherichia coli BL21 (DE3) [Vafa 2018]
Names used in Mnemiopsis leidyi: mnemiopsin 1 [Nemati 2021]; mnemiopsin 2 [Jafarian 2018, Vafa 2018]; mnemiopsin1 [Molakarimi 2019]

Protein in Aequorea forskalea: studied in [Shimomura 1962]
Metals and ions in Aequorea forskalea: Ca2+ (required for luminescence reaction) [Shimomura 1962]
Inhibitors (-) in Aequorea forskalea: Barbiturate (50 mM, complete loss of activity) [Shimomura 1962]; Cyanate (50 mM, complete loss of activity) [Shimomura 1962]; EDTA [Shimomura 1962]; glutathione (10 mM, complete loss of activity) [Shimomura 1962]; H2O2 (50 mM, complete loss of activity) [Shimomura 1962]; malonate (50 mM, complete loss of activity) [Shimomura 1962]; NaAsO2 (20 mM, complete loss of activity) [Shimomura 1962]; nitrite (50 mM, complete loss of activity) [Shimomura 1962]; thiocyanate (50 mM, complete loss of activity) [Shimomura 1962]
pH optimum in Aequorea forskalea: 5.1-8.3 [Shimomura 1962]
pH stability in Aequorea forskalea: 4 (unstable below) [Shimomura 1962]
Stability in Aequorea forskalea: protein is relatively stable in 0.01 M Na2EDTA [Shimomura 1962]
Organic solvents in Aequorea forskalea: benzyl alcohol (50 mM, 10% increase in activity) [Shimomura 1962]; n-amyl alcohol (50 mM, 7% increase in activity) [Shimomura 1962]; n-Butanol (50 mM, 8% increase in activity) [Shimomura 1962]; n-heptanol (50 mM, 30% increase in activity) [Shimomura 1962]; n-hexanol (50 mM, 10% increase in activity) [Shimomura 1962]; n-octanol (50 mM, 18% increase in activity) [Shimomura 1962]

References:
[Nakajima-Shimada 1991] Nakajima-Shimada, J.; Iida, H.; Tsuji, F.I.; Anraku, Y. Galactose-dependent expression of the recombinant Ca2(+)-binding photoprotein aequorin in yeast (1991), Biochem. Biophys. Res. Commun., 174, 115-122 .
[Kendall 1992] Kendall, J.M.; Sala-Newby, G.; Ghalaut, V.; Dormer, R.L.; Campbell, A.K. Engineering the Ca2+-activated photoprotein aequorin with reduced affinity for calcium (1992), Biochem. Biophys. Res. Commun., 187, 1091-1097 .
[Inouye 2007] Inouye, S.; Sasaki, S. Imidazole-assisted catalysis of luminescence reaction in blue fluorescent protein from the photoprotein aequorin (2007), Biochem. Biophys. Res. Commun., 354, 650-655 .
[Watkins 1993] Watkins, N.; Campbell, A. Requirement of the C-terminal proline residue for stability of the Ca2+-activated photoprotein aequorin (1993), Biochem. J., 293, 181-185 .
[Morise 1974] Morise, H.; Shimomura, O.; Johnson, F.; Winant, J. Intermolecular energy transfer in the bioluminescent system of aequorea (1974), Biochemistry, 13, 2656-2662 .
[Hori 1975] Hori, K.; Anderson, J.; Ward, W.; Cormier, M. Renilla luciferin as the substrate for calcium induced photoprotein bioluminescence, assignment of luciferin tautomers in aequorin and mnemiopsin (1975), Biochemistry, 14, 2371-2376 .
[Doi 2009] Doi, I.; Kuse, M.; Nishikawa, T.; Isobe, M. Selective protein modification by the hydroperoxide intermediate in a photoprotein, aequorin (2009), Bioorg. Med. Chem., 17, 3399-3404 .
[Ohmiya 1993] Ohmiya, Y.; Tsuji, F.I. Bioluminescence of the Ca(2+)-binding photoprotein, aequorin, after histidine modification (1993), FEBS Lett., 320, 267-270 .
[Inouye 2004] Inouye, S. Blue fluorescent protein from the calcium-sensitive photoprotein aequorin is a heat resistant enzyme, catalyzing the oxidation of coelenterazine (2004), FEBS Lett., 577, 105-110 .
[Stepanyuk 2005] Stepanyuk, G.A.; Golz, S.; Markova, S.V.; Frank, L.A.; Lee, J.; Vysotski, E.S. Interchange of aequorin and obelin bioluminescence color is determined by substitution of one active site residue of each photoprotein (2005), FEBS Lett., 579, 1008-1014 .
[Inouye 2006] Inouye, S.; Sasaki, S. Blue fluorescent protein from the calcium-sensitive photoprotein aequorin catalytic properties for the oxidation of coelenterazine as an oxygenase (2006), FEBS Lett., 580, 1977-1982 .
[Ohashi 2005] Ohashi, W.; Inouye, S.; Yamazaki, T.; Hirota, H. NMR analysis of the Mg2+-binding properties of aequorin, a Ca2+-binding photoprotein (2005), J. Biochem., 138, 613-620 .
[Inouye 2016] Inouye, S.; Sahara-Miura, Y. Expression and characterization of EF-hand I loop mutants of aequorin replaced with other loop sequences of Ca2+-binding proteins an approach to studying the EF-hand motif of proteins (2016), J. Biochem., 160, 59-68 .
[Tsuzuki 2005] Tsuzuki, K.; Tricoire, L.; Courjean, O.; Gibelin, N.; Rossier, J.; Lambolez, B. Thermostable mutants of the photoprotein aequorin obtained by in vitro evolution (2005), J. Biol. Chem., 280, 34324-34331 .
[Shimomura 1962] Shimomura, O.; Johnson, F.H.; Saiga, Y. Extraction, purification and properties of aequorin, a bioluminescent protein from the luminous hydromedusan, Aequorea (1962), J. Cell. Comp. Physiol., 59, 223-239 .
[Eremeeva 2017] Eremeeva, E.; Vysotski, E. Bioluminescent and biochemical properties of Cys-free Ca2+-regulated photoproteins obelin and aequorin (2017), J. Photochem. Photobiol. B, 174, 97-105 .
[Head 2000] Head, J.F.; Inouye, S.; Teranishi, K.; Shimomura, O. The crystal structure of the photoprotein aequorin at 2.3 A resolution (2000), Nature, 405, 372-376 .
[Bakayan 2011] Bakayan, A.; Vaquero, C.F.; Picazo, F.; Llopis, J. Red fluorescent protein-aequorin fusions as improved bioluminescent Ca2+ reporters in single cells and mice (2011), PLoS ONE, 6, e19520 .
[Shimomura 1978] Shimomura, O.; Johnson, F. Peroxidized coelenterazine, the active group in the photoprotein aequorin (1978), Proc. Natl. Acad. Sci. USA, 75, 2611-2615 .
[Inouye 1985] Inouye, S.; Noguchi, M.; Sakaki, Y.; Takagi, Y.; Miyata, T.; Iwanaga, S.; Miyata, T.; Tsuji, F.I. Cloning and sequence analysis of cDNA for the luminescent protein aequorin (1985), Proc. Natl. Acad. Sci. USA, 82, 3154-3158 .
[Kurose 1989] Kurose, K.; Inouye, S.; Sakaki, Y.; Tsuji, F.I. Bioluminescence of the Ca2+-binding photoprotein aequorin after cysteine modification (1989), Proc. Natl. Acad. Sci. USA, 86, 80-84 .
[Inouye 2017] Inouye, S.; Sahara-Miura, Y. A fusion protein of the synthetic IgG-binding domain and aequorin Expression and purification from E.coli cells and its application (2017), Protein Expr. Purif., 137, 58-63 .
[Glynou 2003] Glynou, K.; Ioannou, P.C.; Christopoulos, T.K. One-step purification and refolding of recombinant photoprotein aequorin by immobilized metal-ion affinity chromatography (2003), Protein Expr. Purif., 27, 384-390 .
[Deng 2005] Deng, L.; Vysotski, E.S.; Markova, S.V.; Liu, Z.J.; Lee, J.; Rose, J.; Wang, B.C. All three Ca2+-binding loops of photoproteins bind calcium ions the crystal structures of calcium-loaded apo-aequorin and apo-obelin (2005), Protein Sci., 14, 663-675 .
[Nemati 2021] Nemati, R.; Molakarimi, M.; Mohseni, A.; Taghdir, M.; Khalifeh, K.; H Sajedi, R. Thermostability of ctenophore and coelenterate Ca2+-regulated apo-photoproteins a comparative study (2021), ACS Chem. Biol., 16, 1538-1545 .
[Zeinoddini 2018] Zeinoddini, M.; Fathi-Roudsari, M.; Hosseinkhani, S.; Khajeh, K. Bioluminescence and kinetic aspects of double mutated aequorin variants (2018), Int. J. Biol. Macromol., 112, 163-168 .
[Jafarian 2018] Jafarian, V.; Sajedi, R.H.; Hosseinkhani, S.; Sariri, R.; Taghdir, M.; Khalifeh, K.; Vafa, M.; Aghamaali, M.R. Structural and functional consequences of EF-hand I recovery in mnemiopsin 2 (2018), Int. J. Biol. Macromol., 118, 2006-2013 .
[Molakarimi 2019] Molakarimi, M.; Gorman, M.; Mohseni, A.; Pashandi, Z.; Taghdir, M.; Naderi-Manesh, H.; Sajedi, R.; Parker, M. Reaction mechanism of the bioluminescent protein mnemiopsin1 revealed by X-ray crystallography and QM/MM simulations (2019), J. Biol. Chem., 294, 20-27 .
[Malikova 2022] Malikova, N.P.; Eremeeva, E.V.; Gulnov, D.V.; Natashin, P.V.; Nemtseva, E.V.; Vysotski, E.S. Specific activities of hydromedusan Ca2+-regulated photoproteins (2022), Photochem. Photobiol., 98, 275-283 .
[Vafa 2018] Vafa, M.; Khalifeh, K.; Jafarian, V. Negative net charge of EF-hand loop I can affect both calcium sensitivity and substrate binding pattern in mnemiopsin 2 (2018), Photochem. Photobiol. Sci., 17, 807-814 .
[Inouye 2021] Inouye, S.; Sumida, Y.; Tomabechi, Y.; Taguchi, J.; Shirouzu, M.; Hosoya, T. Chiral deaza-coelenterazine analogs for probing a substrate-binding site in the Ca2+-binding photoprotein aequorin (2021), PLoS ONE, 16, e0251743 .